Organism: Homo sapiens
Source: CORUM
Cell line: HeLa cell
Purification: tandem affinity purification
Reference: PMID 27499292

Subunits (15):
- CENPA (centromere protein A): Histone H3-like centromeric protein A
- CENPB (centromere protein B): Major centromere autoantigen B
- CENPC (centromere protein C): Centromere protein C
- CENPH (centromere protein H): Centromere protein H
- CENPI (centromere protein I): Centromere protein I
- CENPL (centromere protein L): Centromere protein L
- CENPN (centromere protein N): Centromere protein N
- CENPT (centromere protein T): Centromere protein T
- H2AC1 (H2A clustered histone 1): Histone H2A type 1-A
- H2BC3 (H2B clustered histone 3): Histone H2B type 1-B
- H4C1 (H4 clustered histone 1): Histone H4
- HJURP (Holliday junction recognition protein): Holliday junction recognition protein
- RSF1 (remodeling and spacing factor 1): Remodeling and spacing factor 1
- SSRP1 (structure specific recognition protein 1): FACT complex subunit SSRP1
- SUPT16H (SPT16 homolog, facilitates chromatin remodeling subunit): FACT complex subunit SPT16

Complex: CENP-A nucleosomal complex
Functions: nucleus; chromosome organization
